Compound: Nanaomycin A
KEGG compound C10377
Also called: Nanafrocin; (1S,3R)-Nanaomycin A

Properties:
* Formula: C16H14O6
* Exact mass: 302.0790
* Mol weight: 302.28

Classification:
* Lipids > PK  Polyketides > PK13 Aromatic polyketides > PK1303 Benzoisochromanquinones

Cross-references:
* CAS: 52934-83-5
* PubChem: 12563
* KNApSAcK: C00002845
* NIKKAJI: J33.119H
